Organism: Verminephrobacter eiseniae (strain EF01-2)

Member: 2-dehydro-3-deoxyphosphooctonate aldolase, gene kdsA (Veis_2652), UniProt A1WL88, EC 2.5.1.55
  D-arabinose 5-phosphate + phosphoenolpyruvate + H2O = 3-deoxy-alpha-D-manno-2-octulosonate-8-phosphate + phosphate [RHEA:14053]
  Location: Cytoplasm
  Evidence for the pathway: by sequence model
Member: 3-deoxy-manno-octulosonate cytidylyltransferase, gene kdsB (Veis_4894), UniProt A1WSH5, EC 2.7.7.38
  3-deoxy-alpha-D-manno-oct-2-ulosonate + CTP = CMP-3-deoxy-beta-D-manno-octulosonate + diphosphate [RHEA:23448]
  Location: Cytoplasm
  Evidence for the pathway: by sequence model

Pathway: lipopolysaccharide biosynthesis (bacterial outer membrane biogenesis) in Verminephrobacter eiseniae (strain EF01-2).
